Curated chemical-gene interactions, Comparative Toxicogenomics Database
Organism: organism not stated

Interactions in context:
- [the compound binds to Copper] which results in increased degradation of APP protein modified form (PMID 17680773)
- [the compound binds to Zinc] which results in increased degradation of APP protein modified form (PMID 17680773)

Compound: bathophenanthroline (MeSH C006686)
